aluminum sulfate
Homo sapiens, Comparative Toxicogenomics Database, MeSH C041524

Aluminum sulfate results in decreased expression of mRNA:
- ADAM9, GATA2, GTF2H1, MTF1, NEFL, P2RX1, ROBO2, SYN1, SYP (PMID 15961160)

Aluminum sulfate results in increased expression of mRNA:
- APP, DAXX, IL1B, NFKB1, PLA2G4A, PTGS2 (PMID 15961160)

Aluminum sulfate results in increased expression of protein:
- CTSB (PMID 24158569)
- IL18 (PMID 16100009)

Aluminum sulfate results in increased secretion of protein:
- IGF1, IGF2 (PMID 7685579)

Aluminum sulfate results in decreased secretion of protein:
- IGFBP3, IGFBP4 (PMID 7685579)

Aluminum sulfate results in increased secretion of mRNA:
- IGF2 (PMID 7685579)

Interactions in context:
- bafilomycin A1 inhibits the reaction [[Tetradecanoylphorbol Acetate co-treated with aluminum sulfate] results in increased secretion of IL1B protein] (PMID 24158569)
- Cytochalasin D inhibits the reaction [[Tetradecanoylphorbol Acetate co-treated with aluminum sulfate] results in increased secretion of IL1B protein] (PMID 24158569)
- Sodium inhibits the reaction [[Tetradecanoylphorbol Acetate co-treated with aluminum sulfate] results in increased secretion of IL1B protein] (PMID 24158569)
- [Tetradecanoylphorbol Acetate co-treated with aluminum sulfate] results in increased secretion of IL1B protein (PMID 24158569)
- Curcumin inhibits the reaction [[ferrous sulfate co-treated with aluminum sulfate] results in increased expression of MIR146A mRNA] (PMID 22099153)
- [ferrous sulfate co-treated with aluminum sulfate] results in increased expression of MIR146A mRNA (PMID 22099153)
- pyrrolidine dithiocarbamic acid inhibits the reaction [[ferrous sulfate co-treated with aluminum sulfate] results in increased expression of MIR146A mRNA] (PMID 22099153)
- Resveratrol analog inhibits the reaction [[ferrous sulfate co-treated with aluminum sulfate] results in increased expression of MIR146A mRNA] (PMID 22099153)
- [ferrous sulfate co-treated with aluminum sulfate] results in increased expression of and results in increased activity of [RELA protein binds to NFKB1 protein] (PMID 22099153)
